ICEBs1

Organism: Bacillus subtilis 168
Source: SubtiWiki functional category

Genes and their functions:
- conB (BSU_04910): conjugative transfer of ICEBs1
- conC (BSU_04920): conjugative transfer of ICEBs1
- conD (BSU_04930): conjugative transfer of ICEBs1
- conE (BSU_04940): conjugative transfer of ICEBs1
- conG (BSU_04960): conjugative transfer of ICEBs1
- cwlT (BSU_04970): conjugative transfer of ICEBs1
- devI (BSU_04840): manipulation of host developmental programs
- immA (BSU_04810): control of immR activity
- immR (BSU_04820): control of transfer of the mobile genetic element ICEBs1
- int (BSU_04800): excision of the conjugative transposon ICEBs1 from the trnS-leu2 locus
- nicK (BSU_04870): conjugation of ICE BS1
- phrI (BSU_05020): control of the transfer of the mobile genetic element ICEBs1
- ramA (BSU_04900): inhibition of the SOS response
- ramS (BSU_04880): unknown
- ramT (BSU_04890): inhibition of the SOS response
- rapI (BSU_05010): control of transfer of the mobile genetic element ICEBs1
- spbK (BSU_05000): protection of populations of ICEBs1 host cells from predation by the lysogenic phage SPβ
- xis (BSU_04830): excision of the conjugative transposon ICEBs1 from the trnS-leu2 locus
- ydcP (BSU_04850): conjugation and replication of ICEBs1
- ydcQ (BSU_04860): conjugative transfer of ICEBs1
- yddF (BSU_04950): unknown
- yddI (BSU_04980): unknown
- yddJ (BSU_04990): prevention of redundant transfer of ICEBs1 into host cells that already contain a copy of the element
- yddM (BSU_05030): unknown
- ydzL (BSU_04839): unknown

Parent categories: Prophages and mobile genetic elements > Mobile genetic elements
